ZNF559 (zinc finger protein 559)
Signalling relations curated in SPIKE. Organism: Homo sapiens.

- Interacts with: MDFI (IP) [PMID 16189514, 16713569]